MNXR193447: reaction in the MetaNetX namespace

Reaction: GDP (MNXM1103285) + a [protein]-L-histidyl-(5')phosphonato-AACA-[mRNA] (MNXM1134672) + H2O (WATER) = a 5'-(5'-triphosphoguanosine)-AACA-[mRNA] (MNXM1134342) + diphosphate (MNXM11) + Protein histidine (MNXM3704)
Not balanced or not checked.

The same reaction in each source database:
- MetaCyc RXN-21825: a [protein]-L-histidyl-(5')phosphonato-AACA-[mRNA] + GDP + H2O => a 5'-(5'-triphosphoguanosine)-AACA-[mRNA] + a [protein]-L-histidine + diphosphate
